Reaction: 2-Amino-3-carboxymuconate semialdehyde <-> CO2 + 2-Aminomuconate semialdehyde (SABIO-RK)